9,10-Dimethyl-1,2-benzanthracene (part 3 of 3)
Rattus norvegicus, Comparative Toxicogenomics Database, MeSH D015127

- [9,10-Dimethyl-1,2-benzanthracene affects glutathione metabolic process] which results in decreased abundance of Glutathione, in Breast (PMID 34896434)
- [9,10-Dimethyl-1,2-benzanthracene affects glutathione metabolic process] which results in decreased abundance of Glutathione, in Kidney (PMID 32623939)
- acetylsalicylic acid lysinate affects the reaction [9,10-Dimethyl-1,2-benzanthracene affects glutathione metabolic process], in Liver (PMID 18678235)
- betulin inhibits the reaction [[9,10-Dimethyl-1,2-benzanthracene affects glutathione metabolic process] which results in decreased abundance of Glutathione], in Mammary Glands, Animal (PMID 33759307)
- betulin inhibits the reaction [[9,10-Dimethyl-1,2-benzanthracene affects glutathione metabolic process] which results in decreased abundance of Glutathione], in Plasma (PMID 33759307)
- [Ruthenium binds to Phloretin] inhibits the reaction [[9,10-Dimethyl-1,2-benzanthracene affects glutathione metabolic process] which results in decreased abundance of Glutathione], in Breast (PMID 34896434)
- Vitamin K inhibits the reaction [[9,10-Dimethyl-1,2-benzanthracene affects glutathione metabolic process] which results in decreased abundance of Glutathione], in Serum (PMID 33063951)
- Vitamin K inhibits the reaction [[9,10-Dimethyl-1,2-benzanthracene affects glutathione metabolic process] which results in decreased abundance of Glutathione], in Liver (PMID 33063951)
- zingerone inhibits the reaction [[9,10-Dimethyl-1,2-benzanthracene affects glutathione metabolic process] which results in decreased abundance of Glutathione], in Plasma (PMID 31476248)
- zingerone inhibits the reaction [[9,10-Dimethyl-1,2-benzanthracene affects glutathione metabolic process] which results in decreased abundance of Glutathione], in Mammary Glands, Animal (PMID 31476248)
- 9,10-Dimethyl-1,2-benzanthracene results in decreased glutathione peroxidase activity, in Kidney (PMID 24995432)
- 9,10-Dimethyl-1,2-benzanthracene results in decreased glutathione peroxidase activity (PMID 25744308)
- 9,10-Dimethyl-1,2-benzanthracene results in decreased glutathione peroxidase activity, in Plasma (PMID 31476248, 33759307)
- 9,10-Dimethyl-1,2-benzanthracene results in decreased glutathione peroxidase activity, in Mammary Glands, Animal (PMID 31476248, 33759307)
- 9,10-Dimethyl-1,2-benzanthracene results in decreased glutathione peroxidase activity, in Liver (PMID 33063951)
- allyl isothiocyanate inhibits the reaction [9,10-Dimethyl-1,2-benzanthracene results in decreased glutathione peroxidase activity] (PMID 25744308)
- betulin inhibits the reaction [9,10-Dimethyl-1,2-benzanthracene results in decreased glutathione peroxidase activity], in Plasma (PMID 33759307)
- betulin inhibits the reaction [9,10-Dimethyl-1,2-benzanthracene results in decreased glutathione peroxidase activity], in Mammary Glands, Animal (PMID 33759307)
- tangeretin inhibits the reaction [9,10-Dimethyl-1,2-benzanthracene results in decreased glutathione peroxidase activity], in Kidney (PMID 24995432)
- Vitamin K inhibits the reaction [9,10-Dimethyl-1,2-benzanthracene results in decreased glutathione peroxidase activity], in Liver (PMID 33063951)
- zingerone inhibits the reaction [9,10-Dimethyl-1,2-benzanthracene results in decreased glutathione peroxidase activity], in Plasma (PMID 31476248)
- zingerone inhibits the reaction [9,10-Dimethyl-1,2-benzanthracene results in decreased glutathione peroxidase activity], in Mammary Glands, Animal (PMID 31476248)
- 9,10-Dimethyl-1,2-benzanthracene affects glutathione transferase activity, in Liver (PMID 18678235)
- 9,10-Dimethyl-1,2-benzanthracene results in decreased glutathione transferase activity, in Breast (PMID 27091720)
- 9,10-Dimethyl-1,2-benzanthracene results in decreased glutathione transferase activity, in Mammary Glands, Animal (PMID 31476248)
- 9,10-Dimethyl-1,2-benzanthracene results in decreased glutathione transferase activity, in Liver (PMID 33063951)
- 9,10-Dimethyl-1,2-benzanthracene results in decreased glutathione transferase activity, in Serum (PMID 33063951)
- Taurine inhibits the reaction [9,10-Dimethyl-1,2-benzanthracene results in decreased glutathione transferase activity], in Breast (PMID 27091720)
- Vitamin K inhibits the reaction [9,10-Dimethyl-1,2-benzanthracene results in decreased glutathione transferase activity], in Liver (PMID 33063951)
- Vitamin K inhibits the reaction [9,10-Dimethyl-1,2-benzanthracene results in decreased glutathione transferase activity], in Serum (PMID 33063951)
- zingerone inhibits the reaction [9,10-Dimethyl-1,2-benzanthracene results in decreased glutathione transferase activity], in Mammary Glands, Animal (PMID 31476248)
- 9,10-Dimethyl-1,2-benzanthracene results in increased hexose biosynthetic process, in Breast (PMID 27091720)
- Taurine inhibits the reaction [9,10-Dimethyl-1,2-benzanthracene results in increased hexose biosynthetic process], in Breast (PMID 27091720)
- [1,2-Dihydroxybenzene-3,5-Disulfonic Acid Disodium Salt co-treated with Doxorubicin] inhibits the reaction [9,10-Dimethyl-1,2-benzanthracene results in increased inflammatory response], in Mammary Glands, Animal (PMID 39214269)
- 9,10-Dimethyl-1,2-benzanthracene results in increased inflammatory response, in Mammary Glands, Animal (PMID 39214269)
- [1,2-Dihydroxybenzene-3,5-Disulfonic Acid Disodium Salt co-treated with 9,10-Dimethyl-1,2-benzanthracene] inhibits the reaction [Doxorubicin results in increased lactate dehydrogenase activity], in Serum (PMID 39214269)
- [9,10-Dimethyl-1,2-benzanthracene co-treated with 1,2-Dihydroxybenzene-3,5-Disulfonic Acid Disodium Salt] results in increased lactate dehydrogenase activity, in Serum (PMID 39214269)
- 9,10-Dimethyl-1,2-benzanthracene inhibits the reaction [Doxorubicin results in increased lactate dehydrogenase activity], in Serum (PMID 39214269)
- 9,10-Dimethyl-1,2-benzanthracene results in decreased lactate dehydrogenase activity, in Liver (PMID 33063951)
- 9,10-Dimethyl-1,2-benzanthracene results in increased lactate dehydrogenase activity, in Serum (PMID 33063951)
- 9,10-Dimethyl-1,2-benzanthracene results in increased lactate dehydrogenase activity, in Plasma (PMID 32623939)
- Vitamin K inhibits the reaction [9,10-Dimethyl-1,2-benzanthracene results in decreased lactate dehydrogenase activity], in Liver (PMID 33063951)
- Vitamin K inhibits the reaction [9,10-Dimethyl-1,2-benzanthracene results in increased lactate dehydrogenase activity], in Serum (PMID 33063951)
- 9,10-Dimethyl-1,2-benzanthracene affects L-ascorbic acid metabolic process, in Plasma (PMID 31476248, 33759307)
- 9,10-Dimethyl-1,2-benzanthracene affects L-ascorbic acid metabolic process, in Mammary Glands, Animal (PMID 31476248, 33759307)
- 9,10-Dimethyl-1,2-benzanthracene affects L-ascorbic acid metabolic process, in Serum (PMID 33063951)
- [9,10-Dimethyl-1,2-benzanthracene affects L-ascorbic acid metabolic process] which results in decreased abundance of Ascorbic Acid, in Plasma (PMID 31476248, 33759307)
- [9,10-Dimethyl-1,2-benzanthracene affects L-ascorbic acid metabolic process] which results in decreased abundance of Ascorbic Acid, in Mammary Glands, Animal (PMID 31476248, 33759307)
- [9,10-Dimethyl-1,2-benzanthracene affects L-ascorbic acid metabolic process] which results in decreased abundance of Ascorbic Acid, in Serum (PMID 33063951)
- betulin inhibits the reaction [[9,10-Dimethyl-1,2-benzanthracene affects L-ascorbic acid metabolic process] which results in decreased abundance of Ascorbic Acid], in Plasma (PMID 33759307)
- betulin inhibits the reaction [[9,10-Dimethyl-1,2-benzanthracene affects L-ascorbic acid metabolic process] which results in decreased abundance of Ascorbic Acid], in Mammary Glands, Animal (PMID 33759307)
- Vitamin K inhibits the reaction [[9,10-Dimethyl-1,2-benzanthracene affects L-ascorbic acid metabolic process] which results in decreased abundance of Ascorbic Acid], in Serum (PMID 33063951)
- zingerone inhibits the reaction [[9,10-Dimethyl-1,2-benzanthracene affects L-ascorbic acid metabolic process] which results in decreased abundance of Ascorbic Acid], in Plasma (PMID 31476248)
- zingerone inhibits the reaction [[9,10-Dimethyl-1,2-benzanthracene affects L-ascorbic acid metabolic process] which results in decreased abundance of Ascorbic Acid], in Mammary Glands, Animal (PMID 31476248)
- [9,10-Dimethyl-1,2-benzanthracene co-treated with 1,2-Dihydroxybenzene-3,5-Disulfonic Acid Disodium Salt] inhibits the reaction [Doxorubicin results in increased L-aspartate:2-oxoglutarate aminotransferase activity], in Serum (PMID 39214269)
- [9,10-Dimethyl-1,2-benzanthracene co-treated with 1,2-Dihydroxybenzene-3,5-Disulfonic Acid Disodium Salt] results in increased L-aspartate:2-oxoglutarate aminotransferase activity, in Serum (PMID 39214269)
- 9,10-Dimethyl-1,2-benzanthracene inhibits the reaction [Doxorubicin results in increased L-aspartate:2-oxoglutarate aminotransferase activity], in Serum (PMID 39214269)
- 9,10-Dimethyl-1,2-benzanthracene results in decreased L-aspartate:2-oxoglutarate aminotransferase activity, in Liver (PMID 33063951)
- 9,10-Dimethyl-1,2-benzanthracene results in increased L-aspartate:2-oxoglutarate aminotransferase activity, in Serum (PMID 33063951)
- 9,10-Dimethyl-1,2-benzanthracene results in increased L-aspartate:2-oxoglutarate aminotransferase activity, in Plasma (PMID 32623939)
- Vitamin K inhibits the reaction [9,10-Dimethyl-1,2-benzanthracene results in decreased L-aspartate:2-oxoglutarate aminotransferase activity], in Liver (PMID 33063951)
- Vitamin K inhibits the reaction [9,10-Dimethyl-1,2-benzanthracene results in increased L-aspartate:2-oxoglutarate aminotransferase activity], in Serum (PMID 33063951)
- 9,10-Dimethyl-1,2-benzanthracene results in increased lipid biosynthetic process, in Serum (PMID 30027798)
- 9,10-Dimethyl-1,2-benzanthracene results in increased lipid biosynthetic process, in Mammary Glands, Animal (PMID 30027798)
- brucine inhibits the reaction [9,10-Dimethyl-1,2-benzanthracene results in increased lipid biosynthetic process], in Serum (PMID 30027798)
- brucine inhibits the reaction [9,10-Dimethyl-1,2-benzanthracene results in increased lipid biosynthetic process], in Mammary Glands, Animal (PMID 30027798)
- 9,10-Dimethyl-1,2-benzanthracene affects lipid catabolic process, in Serum (PMID 33063951)
- 9,10-Dimethyl-1,2-benzanthracene affects lipid catabolic process, in Liver (PMID 33063951)
- 9,10-Dimethyl-1,2-benzanthracene affects lipid catabolic process, in Plasma (PMID 33759307)
- 9,10-Dimethyl-1,2-benzanthracene affects lipid catabolic process, in Mammary Glands, Animal (PMID 33759307)
- [9,10-Dimethyl-1,2-benzanthracene affects lipid catabolic process] which results in increased abundance of Lipid Peroxides, in Plasma (PMID 33759307)
- [9,10-Dimethyl-1,2-benzanthracene affects lipid catabolic process] which results in increased abundance of Lipid Peroxides, in Mammary Glands, Animal (PMID 33759307)
- [9,10-Dimethyl-1,2-benzanthracene affects lipid catabolic process] which results in increased abundance of Malondialdehyde, in Serum (PMID 33063951)
- [9,10-Dimethyl-1,2-benzanthracene affects lipid catabolic process] which results in increased abundance of Malondialdehyde, in Liver (PMID 33063951)
- [9,10-Dimethyl-1,2-benzanthracene affects lipid catabolic process] which results in increased abundance of Thiobarbituric Acid Reactive Substances, in Plasma (PMID 33759307)
- [9,10-Dimethyl-1,2-benzanthracene affects lipid catabolic process] which results in increased abundance of Thiobarbituric Acid Reactive Substances, in Mammary Glands, Animal (PMID 33759307)
- 9,10-Dimethyl-1,2-benzanthracene results in increased lipid catabolic process (PMID 25744308)
- 9,10-Dimethyl-1,2-benzanthracene results in increased lipid catabolic process, in Plasma (PMID 31476248)
- 9,10-Dimethyl-1,2-benzanthracene results in increased lipid catabolic process, in Mammary Glands, Animal (PMID 31476248)
- [9,10-Dimethyl-1,2-benzanthracene results in increased lipid catabolic process] which results in increased abundance of Lipid Peroxides, in Plasma (PMID 31476248)
- [9,10-Dimethyl-1,2-benzanthracene results in increased lipid catabolic process] which results in increased abundance of Lipid Peroxides, in Mammary Glands, Animal (PMID 31476248)
- [9,10-Dimethyl-1,2-benzanthracene results in increased lipid catabolic process] which results in increased abundance of Thiobarbituric Acid Reactive Substances, in Plasma (PMID 31476248)
- [9,10-Dimethyl-1,2-benzanthracene results in increased lipid catabolic process] which results in increased abundance of Thiobarbituric Acid Reactive Substances, in Mammary Glands, Animal (PMID 31476248)
- allyl isothiocyanate inhibits the reaction [9,10-Dimethyl-1,2-benzanthracene results in increased lipid catabolic process] (PMID 25744308)
- betulin inhibits the reaction [[9,10-Dimethyl-1,2-benzanthracene affects lipid catabolic process] which results in increased abundance of Lipid Peroxides], in Plasma (PMID 33759307)
- betulin inhibits the reaction [[9,10-Dimethyl-1,2-benzanthracene affects lipid catabolic process] which results in increased abundance of Lipid Peroxides], in Mammary Glands, Animal (PMID 33759307)
- betulin inhibits the reaction [[9,10-Dimethyl-1,2-benzanthracene affects lipid catabolic process] which results in increased abundance of Thiobarbituric Acid Reactive Substances], in Plasma (PMID 33759307)
- betulin inhibits the reaction [[9,10-Dimethyl-1,2-benzanthracene affects lipid catabolic process] which results in increased abundance of Thiobarbituric Acid Reactive Substances], in Mammary Glands, Animal (PMID 33759307)
- Vitamin K inhibits the reaction [[9,10-Dimethyl-1,2-benzanthracene affects lipid catabolic process] which results in increased abundance of Malondialdehyde], in Serum (PMID 33063951)
- Vitamin K inhibits the reaction [[9,10-Dimethyl-1,2-benzanthracene affects lipid catabolic process] which results in increased abundance of Malondialdehyde], in Liver (PMID 33063951)
- zingerone inhibits the reaction [[9,10-Dimethyl-1,2-benzanthracene results in increased lipid catabolic process] which results in increased abundance of Lipid Peroxides], in Plasma (PMID 31476248)
- zingerone inhibits the reaction [[9,10-Dimethyl-1,2-benzanthracene results in increased lipid catabolic process] which results in increased abundance of Lipid Peroxides], in Mammary Glands, Animal (PMID 31476248)
- zingerone inhibits the reaction [[9,10-Dimethyl-1,2-benzanthracene results in increased lipid catabolic process] which results in increased abundance of Thiobarbituric Acid Reactive Substances], in Plasma (PMID 31476248)
- zingerone inhibits the reaction [[9,10-Dimethyl-1,2-benzanthracene results in increased lipid catabolic process] which results in increased abundance of Thiobarbituric Acid Reactive Substances], in Mammary Glands, Animal (PMID 31476248)
- 9,10-Dimethyl-1,2-benzanthracene affects lipid oxidation, in Liver (PMID 32623939)
- 9,10-Dimethyl-1,2-benzanthracene affects lipid oxidation, in Kidney (PMID 32623939)
- [9,10-Dimethyl-1,2-benzanthracene affects lipid oxidation] which results in increased abundance of Malondialdehyde, in Liver (PMID 32623939)
- [9,10-Dimethyl-1,2-benzanthracene affects lipid oxidation] which results in increased abundance of Malondialdehyde, in Kidney (PMID 32623939)
- [[9,10-Dimethyl-1,2-benzanthracene co-treated with Tartrazine] results in increased membrane lipid catabolic process] which results in increased abundance of Malondialdehyde, in Mammary Glands, Animal (PMID 34972512)
- 9,10-Dimethyl-1,2-benzanthracene results in increased membrane lipid catabolic process, in Liver (PMID 6413056)
- 9,10-Dimethyl-1,2-benzanthracene results in increased membrane lipid catabolic process, in Mammary Glands, Animal (PMID 30027798)
- brucine inhibits the reaction [9,10-Dimethyl-1,2-benzanthracene affects membrane lipid catabolic process], in Mammary Glands, Animal (PMID 30027798)
- Selenium inhibits the reaction [9,10-Dimethyl-1,2-benzanthracene results in increased membrane lipid catabolic process], in Liver (PMID 6413056)
- Vitamin E inhibits the reaction [9,10-Dimethyl-1,2-benzanthracene results in increased membrane lipid catabolic process], in Liver (PMID 6413056)
- 9,10-Dimethyl-1,2-benzanthracene results in increased NADPH-hemoprotein reductase activity, in Breast (PMID 27091720)
- Taurine inhibits the reaction [9,10-Dimethyl-1,2-benzanthracene results in increased NADPH-hemoprotein reductase activity], in Breast (PMID 27091720)
- 1,2-Dihydroxybenzene-3,5-Disulfonic Acid Disodium Salt inhibits the reaction [9,10-Dimethyl-1,2-benzanthracene results in increased necrotic cell death], in Mammary Glands, Animal (PMID 39214269)
- 9,10-Dimethyl-1,2-benzanthracene results in increased necrotic cell death, in Mammary Glands, Animal (PMID 39214269)
- Doxorubicin inhibits the reaction [9,10-Dimethyl-1,2-benzanthracene results in increased necrotic cell death], in Mammary Glands, Animal (PMID 39214269)
- [9,10-Dimethyl-1,2-benzanthracene co-treated with Tartrazine] results in increased negative regulation of superoxide dismutase activity, in Mammary Glands, Animal (PMID 34972512)
- 9,10-Dimethyl-1,2-benzanthracene results in increased nitric oxide biosynthetic process, in Kidney (PMID 24995432)
- tangeretin inhibits the reaction [9,10-Dimethyl-1,2-benzanthracene results in increased nitric oxide biosynthetic process], in Kidney (PMID 24995432)
- 9,10-Dimethyl-1,2-benzanthracene affects nitric oxide metabolic process, in Serum (PMID 33063951)
- 9,10-Dimethyl-1,2-benzanthracene affects nitric oxide metabolic process, in Liver (PMID 32623939, 33063951)
- [9,10-Dimethyl-1,2-benzanthracene affects nitric oxide metabolic process] which results in increased abundance of Nitric Oxide, in Serum (PMID 33063951)
- [9,10-Dimethyl-1,2-benzanthracene affects nitric oxide metabolic process] which results in increased abundance of Nitric Oxide, in Liver (PMID 32623939, 33063951)
- Vitamin K inhibits the reaction [[9,10-Dimethyl-1,2-benzanthracene affects nitric oxide metabolic process] which results in increased abundance of Nitric Oxide], in Serum (PMID 33063951)
- Vitamin K inhibits the reaction [[9,10-Dimethyl-1,2-benzanthracene affects nitric oxide metabolic process] which results in increased abundance of Nitric Oxide], in Liver (PMID 33063951)
- 9,10-Dimethyl-1,2-benzanthracene results in increased oxygen binding, in Breast (PMID 27091720)
- Taurine inhibits the reaction [9,10-Dimethyl-1,2-benzanthracene results in increased oxygen binding], in Breast (PMID 27091720)
- 9,10-Dimethyl-1,2-benzanthracene promotes the reaction [Estradiol results in increased positive regulation of cell population proliferation], in Uterus (PMID 26945725)
- Plant Preparations inhibits the reaction [9,10-Dimethyl-1,2-benzanthracene promotes the reaction [Estradiol results in increased positive regulation of cell population proliferation]], in Uterus (PMID 26945725)
- 9,10-Dimethyl-1,2-benzanthracene results in increased positive regulation of organ growth, in Prostate (PMID 29877212)
- 9,10-Dimethyl-1,2-benzanthracene results in increased protein oxidation, in Breast (PMID 27091720)
- 9,10-Dimethyl-1,2-benzanthracene results in increased protein oxidation, in Liver (PMID 32623939)
- 9,10-Dimethyl-1,2-benzanthracene results in increased protein oxidation, in Kidney (PMID 32623939)
- Taurine inhibits the reaction [9,10-Dimethyl-1,2-benzanthracene results in increased protein oxidation], in Breast (PMID 27091720)
- 9,10-Dimethyl-1,2-benzanthracene affects regulation of ovarian follicle development, in Ovarian Follicle (PMID 24576726)
- 9,10-Dimethyl-1,2-benzanthracene results in increased superoxide anion generation, in Kidney (PMID 24995432)
- tangeretin inhibits the reaction [9,10-Dimethyl-1,2-benzanthracene results in increased superoxide anion generation], in Kidney (PMID 24995432)
- 9,10-Dimethyl-1,2-benzanthracene results in decreased superoxide dismutase activity, in Kidney (PMID 24995432)
- 9,10-Dimethyl-1,2-benzanthracene results in decreased superoxide dismutase activity (PMID 25744308)
- 9,10-Dimethyl-1,2-benzanthracene results in decreased superoxide dismutase activity, in Plasma (PMID 31476248, 33759307)
- 9,10-Dimethyl-1,2-benzanthracene results in decreased superoxide dismutase activity, in Mammary Glands, Animal (PMID 31476248, 33759307)
- 9,10-Dimethyl-1,2-benzanthracene results in decreased superoxide dismutase activity, in Liver (PMID 33063951)
- 9,10-Dimethyl-1,2-benzanthracene results in decreased superoxide dismutase activity, in Serum (PMID 33063951)
- allyl isothiocyanate inhibits the reaction [9,10-Dimethyl-1,2-benzanthracene results in decreased superoxide dismutase activity] (PMID 25744308)
- betulin inhibits the reaction [9,10-Dimethyl-1,2-benzanthracene results in decreased superoxide dismutase activity], in Plasma (PMID 33759307)
- betulin inhibits the reaction [9,10-Dimethyl-1,2-benzanthracene results in decreased superoxide dismutase activity], in Mammary Glands, Animal (PMID 33759307)
- tangeretin inhibits the reaction [9,10-Dimethyl-1,2-benzanthracene results in decreased superoxide dismutase activity], in Kidney (PMID 24995432)
- Vitamin K inhibits the reaction [9,10-Dimethyl-1,2-benzanthracene results in decreased superoxide dismutase activity], in Liver (PMID 33063951)
- Vitamin K inhibits the reaction [9,10-Dimethyl-1,2-benzanthracene results in decreased superoxide dismutase activity], in Serum (PMID 33063951)
- zingerone inhibits the reaction [9,10-Dimethyl-1,2-benzanthracene results in decreased superoxide dismutase activity], in Plasma (PMID 31476248)
- zingerone inhibits the reaction [9,10-Dimethyl-1,2-benzanthracene results in decreased superoxide dismutase activity], in Mammary Glands, Animal (PMID 31476248)
- 9,10-Dimethyl-1,2-benzanthracene affects urate metabolic process, in Plasma (PMID 32623939)
- [9,10-Dimethyl-1,2-benzanthracene affects urate metabolic process] which results in increased abundance of Uric Acid, in Plasma (PMID 32623939)
- 9,10-Dimethyl-1,2-benzanthracene affects urea metabolic process, in Plasma (PMID 32623939)
- [9,10-Dimethyl-1,2-benzanthracene affects urea metabolic process] which results in increased abundance of Urea, in Plasma (PMID 32623939)
- 9,10-Dimethyl-1,2-benzanthracene affects vitamin E metabolic process, in Plasma (PMID 31476248, 33759307)
- 9,10-Dimethyl-1,2-benzanthracene affects vitamin E metabolic process, in Mammary Glands, Animal (PMID 31476248, 33759307)
- [9,10-Dimethyl-1,2-benzanthracene affects vitamin E metabolic process] which results in decreased abundance of Vitamin E, in Plasma (PMID 31476248, 33759307)
- [9,10-Dimethyl-1,2-benzanthracene affects vitamin E metabolic process] which results in decreased abundance of Vitamin E, in Mammary Glands, Animal (PMID 31476248, 33759307)
- betulin inhibits the reaction [[9,10-Dimethyl-1,2-benzanthracene affects vitamin E metabolic process] which results in decreased abundance of Vitamin E], in Plasma (PMID 33759307)
- betulin inhibits the reaction [[9,10-Dimethyl-1,2-benzanthracene affects vitamin E metabolic process] which results in decreased abundance of Vitamin E], in Mammary Glands, Animal (PMID 33759307)
- zingerone inhibits the reaction [[9,10-Dimethyl-1,2-benzanthracene affects vitamin E metabolic process] which results in decreased abundance of Vitamin E], in Plasma (PMID 31476248)
- zingerone inhibits the reaction [[9,10-Dimethyl-1,2-benzanthracene affects vitamin E metabolic process] which results in decreased abundance of Vitamin E], in Mammary Glands, Animal (PMID 31476248)
